A lipid-related gene of Macaca mulatta (LIPID MAPS Proteome Database).

Together, these records describe PSAP, prosaposin (Macaca mulatta).